Goldbeter2013-Oscillatory activity of cyclin-dependent kinases in the cell cycle (BioModels BIOMD0000000944)

Publication: PMID 23892075
Annotated as: NCIT:C13054, GO:0007049

A model for oscillations of Cdc2 kinase in embryonic cell cycles based on Michaelis–Menten phosphorylation–dephosphorylation kinetics shows that the occurrence and amplitude of the oscillations strongly depend on the ultrasensitivity of the enzymatic cascade that controls the activity of the cyclin-dependent kinase.

Compartments: compartment (size 1)

Species
- Cyclin: initial 0.01; NCIT:C17349
- Active Cdc2 kinase: symbol Active_Cdc2_kinase; initial 0.01
- Active APC: symbol Active_APC; initial 0.01; GO:0005680

Reactions
1. reaction for C production: (nothing) => Cyclin
   rate = compartment * Rate_Law_for_reaction_for_C_production(vs)
   NCIT:C112927
2. reaction for C decay: Cyclin => (nothing)
   modifier: Active APC (raises the rate)
   rate = compartment * Rate_Law_for_reaction_for_C_decay(vd, Active_APC, Cyclin, Kd, kd)
   NCIT:C75947
3. reaction for M production: (nothing) => Active Cdc2 kinase
   rate = compartment * Rate_Law_for_reaction_for_M_production(V1, Active_Cdc2_kinase, K1)
   NCIT:C112927
4. reaction for M decay: Active Cdc2 kinase => (nothing)
   rate = compartment * Rate_Law_for_reaction_for_M_decay(V2, Active_Cdc2_kinase, K2)
   NCIT:C75947
5. reaction for X production: (nothing) => Active APC
   rate = compartment * Rate_Law_for_reaction_for_X_production(V3, Active_APC, K3)
   NCIT:C112927
6. reaction for X decay: Active APC => (nothing)
   rate = compartment * Rate_Law_for_reaction_for_X_decay(V4, Active_APC, K4)
   NCIT:C75947

Rules and equations
- K2 = K1
- V1 = Cyclin / (Kc + Cyclin) * Vm1
- V3 = Active_Cdc2_kinase * Vm3

Functions
- Rate_Law_for_reaction_for_M_production(V1, M, K1) = V1 * (1 - M) / (K1 + 1 - M)
- Rate_Law_for_reaction_for_C_production(vs) = vs
- Rate_Law_for_reaction_for_C_decay(vd, X, C, Kd, kd) = vd * X * C / (Kd + C) + kd * C
- Rate_Law_for_reaction_for_X_production(V3, X, K3) = V3 * (1 - X) / (K3 + 1 - X)
- Rate_Law_for_reaction_for_M_decay(V2, M, K2) = V2 * M / (K2 + M)
- Rate_Law_for_reaction_for_X_decay(V4, X, K4) = V4 * X / (K4 + X)

Parameters
K1 = 0.002; K3 = 0.01; K4 = 0.01; Kc = 0.5; Kd = 0.001; kd = 0.046; V2 = 2; V4 = 0.7; vs = 0.06; vd = 0.25; Vm1 = 4; Vm3 = 1